The Endophilin (Endophilin) Family (TC 8.A.34)

Transporter Classification Database family. Class 8: Accessory Factors Involved in Transport; subclass 8.A: Auxiliary transport proteins. 8 transport systems.

8.A.34.1.1  Endophilin A1 (BAR-domain, SH3-domain containing GRB2-like protein 2 (Endophilin 1 or A1; SH3-domain protein 2A))AnimalsEndophilin A1 of Mus musculus (Q62420)
Protein: Sh3gl2 (Q62420) - Endophilin-A1 - Mus musculus (Mouse) - Cytoplasm / Peripheral membrane protein
Structures: 1ZWW
PMIDs: 9630982, 11978849, 16141072, 19468303, 15489334, 10490020, 16023669
Pfam: PF03114, PF00018

8.A.34.1.2  The neuronal regulatory Src homology 3 (SH3) and cysteine-rich domain-containing protein, STAC, of 402 aas and 0 TMSs (Suzuki et al. 1996).
Example: STAC of Homo sapiens
Protein: STAC (Q99469) - SH3 and cysteine-rich domain-containing protein - Homo sapiens (Human) - 1 TMS - Cytoplasm
Structures: 2DL4, 6B25

8.A.34.1.3  SH3 and cysteine-rich domain-containing protein 3, STAC3 of 364 aas. Excitation-contraction (EC) coupling in skeletal muscle requires functional and mechanical coupling between L-type voltage-gated calcium channels (CaV1.1) and the ryanodine receptor (RyR1), and STAC3 is an essential protein for EC coupling. It is part of a group of three proteins that can bind and modulate L-type voltage-gated calcium channels (Wong King Yuen et al. 2017).
Example: STAC3 of Homo sapiens
Protein: Q96MF3 - cDNA FLJ32449 fis, clone SKMUS2001662, moderately similar to Oryctolagus cuniculus CARP mRNA - Homo sapiens (Human)

8.A.34.1.4  Endophilin-B1 of 365 aas; also called Bif-1. Acts with dynamin 2 (DNM2; P50570; similar to 9.A.63.1.1) to cause membrane fission of vesicles/tubular structures containing the Atg9 protein of 839 aas and 6 - 8 TMSs (9.a.15.2.1; Takahashi et al. 2016).
Example: Endophilin-B1 of Homo sapiens
Proteins: SH3GLB1 (Q9Y371) - Endophilin-B1 - Homo sapiens (Human); DNM2 (P50570) - Dynamin-2 - Homo sapiens (Human) - 1 TMS
Structures: 2YS1, 6UP6, 6UPN

8.A.34.1.5  CD2-associated protein, CD2AP, of 639 aas. It acts as an adapter protein between membrane proteins and the actin cytoskeleton (Kirsch et al. 1999). Several proteins including podocin (TC# 8.A.21.1.2), nephrin (8.A.23.1.33), CD2AP, and TRPC6 (1.A.4.1.5) form a macromolecular assembly that constitutes the "slit-diaphragm" that functions like a tight junction in podocytes (Mulukala et al. 2020).
Example: CD2AP of Homo sapiens
Protein: CD2AP (Q9Y5K6) - CD2-associated protein - Homo sapiens (Human) - Cytoplasm
Structures: 2FEI, 2J6F, 2J6K, 2J6O, 2J7I, 3AA6, 3LK4, 3U23, 4WCI, 4X1V

8.A.34.2.1  Reduced viability upon starvation protein, Rvs161 (also called Amphiphysen-like lipid raft protein, BAR domain protein, and BAR adaptor protein). (Muller et al, 2003; Ren et al., 2006). It may play a role in the uptake and trafficing of coenzyme Q (Guile et al. 2023).
Example: Rvs161 of Saccharomyces cerevisiae (P25343) [Fungi]
Protein: RVS161 (P25343) - Reduced viability upon starvation protein 161 - Saccharomyces cerevisiae (strain ATCC 204508 / S288c) (Baker's yeast) - Cytoplasm
PMIDs: 2183524, 1626432, 1574125, 1776363, 14562106, 17287358
Pfam: PF03114

8.A.34.2.2  Reduced viability upon starvation protein, RVS167, of 482 aas and possibly 3 or 4 TMSs. It is a component of a cytoskeletal structure that is required for the formation of endocytic vesicles at the plasma membrane level. It has been implicated in cytoskeletal reorganization in response to environmental stresses and could act in the budding site selection mechanism (Friesen et al. 2005). It may play a role in the uptake and trafficking of Coenzyme Q (Guile et al. 2023).
Example: RVS167 of Saccharomyces cerevisiae
Protein: RVS167 (P39743) - Reduced viability upon starvation protein 167 - Saccharomyces cerevisiae (strain ATCC 204508 / S288c) (Baker's yeast) - Cytoplasm

8.A.34.3.1  TSPO accessory protein, TSPOAP, of 1857 aas and possibly 0 TMSs. It may have 2 TMSs centered near residue 1010. It is a cytoplasmic protein associated with its mitochondrial transmembrane protein partner translocator protein (TSPO; TC# 9.A.24) (Suthar et al. 2021). TSPO and TSPOAP1 interact via voltage-dependent anion-selective channels (VDAC1/2/3). A heat map analysis indicated that TSPOAP1 has critical roles in inflammatory, neuroinflammatory, psychiatric, and metabolic diseases and disorders, as well as cancer, and it interacts with several other proteins in the cell as well (Suthar et al. 2021).
Example: TSPOAP1 of Homo sapiens
Protein: TSPOAP1 (O95153) - Peripheral-type benzodiazepine receptor-associated protein 1 - Homo sapiens (Human) - Cytoplasm